Reaction: piperitenone (MNXM4785) = isopiperitenone (MNXM739951)
Mass and charge balanced.
Compounds:
- piperitenone (MNXM4785; chebi:17304), C10H14O, charge 0, SMILES CC1=CC(=O)C(=C(C)C)CC1
- isopiperitenone (MNXM739951; chebi:50110), C10H14O, charge 0, SMILES C=C(C)C1CCC(C)=CC1=O

The same reaction in each source database:
- Rhea: isopiperitenone = piperitenone

Names: isopiperitenone Delta-isomerase
EC numbers: 5.3.3.11 (isopiperitenone Delta-isomerase)
Source identifiers: Rhea 21516
MetaNetX MNXR166151
